glycolate (Homo sapiens): relations recorded in HumanCyc
These relations were computed from reaction records, so a cited paper may support only one of the underlying steps.

glycolate is produced from 2-phosphonatoglycolate(3-) [PMID 2164460, 6290284].
glycolate is used to produce glyoxylate [PMID 4705431, 9038835, 10777549]; hydrogen donor; hydrogen peroxide [PMID 4705431, 9038835, 10777549, 10978532, 17669354, 18215067].
glycolate reacts with acceptor.